Reaction: adenosine 3',5'-bisphosphate + ENTF-PANT = ENTF-MONOMER + CoA
Not balanced or not checked.
Compounds:
- adenosine 3',5'-bisphosphate (MNXM1103458; chebi:58343), C10H11N5O10P2, charge -4, SMILES NC1=NC=NC2=C1N=CN2[C@@H]1O[C@H](COP(=O)([O-])[O-])[C@@H](OP(=O)([O-])[O-])[C@H]1O
- ENTF-PANT (MNXM511773; seedM:cpd29246)
- ENTF-MONOMER (MNXM511772; seedM:cpd29245)
- CoA (MNXM727276; chebi:57287), C21H32N7O16P3S, charge -4, SMILES CC(C)(COP(=O)([O-])OP(=O)([O-])OC[C@H]1O[C@@H](N2C=NC3=C2N=CN=C3N)[C@H](O)[C@@H]1OP(=O)([O-])[O-])[C@@H](O)C(=O)NCCC(=O)NCCS

The same reaction in each source database:
- ModelSEED: CoA + ENTF-MONOMER = Adenosine 3-5-bisphosphate + ENTF-PANT

Names: ENTD-RXN.c

Source identifiers: ModelSEED rxn27847
MetaNetX MNXR178144
